AChR Autoantibody‐Mediated Disruption of Neuromuscular Signaling in MG
Decreased Serum 5‐HT: Clinical Correlates and Regulatory Role in NMJ of MG
. Xinru Shen, et al. Ann Clin Transl Neurol. 2026 Feb;13(2). PMC12883696, F1

AChR Autoantibody‐Mediated Disruption of Neuromuscular Signaling in MG. At the skeletal muscle neuromuscular junction, the ACh‐AChR pathway proceeds as follows: Neurotransmitter Release: Nerve impulses arriving at the axon terminal activate voltage‐gated Ca2+ channels (VGCC). Ca2+ influx triggers synaptic vesicle fusion with the presynaptic membrane, releasing ACh into the synaptic cleft. Receptor Activation: ACh diffuses to the postsynaptic membrane (endplate membrane) and binds to AChRs (ligand‐gated ion channels). Conformational changes in the receptors open the channels, allowing Na+ influx and K+ efflux, generating an endplate potential (local depolarization). Action Potential Initiation: The endplate potential propagates to adjacent sarcolemma, activating voltage‐gated sodium channels (VGSC). Massive Na+ influx triggers a sarcolemmal action potential. Muscle Contraction Initiation: The action potential passes through the T‐tubule, dihydropyridine receptor (DHPR) undergoes conformational change, activating ryanodine receptors (RyR) on the sarcoplasmic reticulum (SR). RyR opening releases Ca2+ into the cytosol. Elevated cytosolic Ca2+ binds troponin, initiating filament sliding and ultimately muscle contraction. Anti‐AChR‐Ab inhibit the ACh‐AChR pathway, prevent action potential generation, and result in muscle weakness. AChR antibody triggers AChR endocytosis, CaMKII regulates vesicle recycling to the postsynaptic membrane. Skeletal muscle cells express 5‐HT receptors, including 5‐HT2AR, which mediates the Gq/11 signaling pathway. 5‐HT binding induces receptor conformational changes, recruiting and activating Gq/11 proteins. Activated Gq/11 stimulates phospholipase C (PLCβ), catalyzing phosphatidylinositol 4,5‐bisphosphate (PIP2) hydrolysis into inositol trisphosphate (IP3) and diacylglycerol (DAG). IP3 binds IP3 receptors (IP3R), triggering calcium ion release from SR. 5‐HT transporter (serotonin transporter, SERT) drive reuptake of 5‐HT and is the target of widely used medications to treat neuropsychiatric disorders
